Pathway figure: Scratching the surface of skin development
Paper: Scratching the surface of skin development. Elaine Fuchs. Nature. ;445(7130):834-842. PMC2405926, Figure 5
Automatic matches of the figure's words to Homo sapiens gene names (unchecked): MAPK9, MAPK8, MAPK1, NRAS, KRAS, MAPK13, MAPK3, MAPK14, MAPK11, HRAS, MAPK12, MAPK10, NFKB1

Caption: a, During development, basal epidermal cell density is low and cells proliferate. As cells increase in density the number of adherens junctions at cell–cell borders increases. This provides a regulatory feedback loop to control Ras–MAPK activity and cell proliferation. b, In a wound response, adherens junctions are severed at the wound site, stimulating the Ras–MAPK pathway and triggering a hyperproliferative response and cell migration. Adherens junction protein levels also affect NF-κB, which, when active, results in the recruitment of immune cells (blue) to protect against infection. After wound repair, regulatory feedback pathways cause these processes to be dampened and the system returns to normal. c, Cancer and chronic inflammatory disorders can lead to mutations and/or permanent changes in adherens junction proteins. This results in a break in the regulatory circuitry, and the proliferative and NF-κB responses become constitutively activated.
